MNXR148705: protein-N(pi)-phosphohistidine--lactose phosphotransferase

Reaction: beta-lactose 6'-phosphate (MNXM1106814) + 2 H(+) (MNXM1) + Protein histidine (MNXM3704) = Protein N-phosphohistidine (MNXM730390) + beta-lactose (MNXM734837)
Mass and charge balanced.
EC numbers: 2.7.1.207 (protein-N(pi)-phosphohistidine--lactose phosphotransferase)

The same reaction in each source database:
- SABIO-RK 10133: Protein N-phosphohistidine + Lactose = Protein histidine + Lactose 6-phosphate
